Organism: Salmonella agona (strain SL483)

Sub-pathway: D-ribose 5-phosphate from beta-D-ribopyranose
Step 1 of 2: D-ribose pyranase, gene rbsD (SeAg_B4108), UniProt B5EZ14, EC 5.4.99.62
  beta-D-ribopyranose = beta-D-ribofuranose [RHEA:25432]
  Location: Cytoplasm
  Evidence for the pathway: by sequence model

Pathway: D-ribose degradation (carbohydrate metabolism) in Salmonella agona (strain SL483).
